Possible Homo sapiens genes, matched automatically to the figure's text: GSS, SLC7A11, KEAP1, GCLC, GCLM, FTL, HSPB1, GPX4, STEAP3, IREB2, GSR, FTH1, ATG7, ATG5, NCOA4, LPCAT3, ADA

Caption: The regulatory mechanisms of ferroptosis: (1) iron metabolism mechanism, including HSPB1-TFR1, ATG5/7-NCOA4 pathway, IREB2 pathway, and Keap1-Nrf2 pathway; (2) system Xc-, including Xc-/GSH/GPX4, p53/SLC7A11 pathway, Keap1-Nrf2 pathway, and sulfur transfer pathway (methionine); (3) lipid metabolism mechanism, including p53-SAT1-15LOX pathway, ACSL4, and LPCAT3; (4) MVA pathway and FSP1-CoQ10-NAD(P)H pathway working cooperatively with GPX4 and GSH/GSSG to inhibit phospholipid peroxidation and ferroptosis. Abbreviations—ACSL4: acyl-CoA synthetase long-chain family member 4; ALOX: arachidonate lipoxygenase; AA: arachidonoyl; AdA: adrenoyl; ABCB6: ATP-binding cassette subfamily B member 6; ATG5: autophagy-related 5; ATG7: autophagy-related 7; CoQ10: coenzyme Q10; Cys: cysteine; system Xc-: cysteine/glutamate transporter receptor; DMT1: divalent metal transporter 1; FTH1: ferritin heavy chain 1; FTL: ferritin light chain; FPN: ferroportin; FSP1: ferroptosis suppressor protein 1; Glu: glutamate; GCLC/GCLM: glutamate-cysteine ligase; GSH: glutathione; GSR: glutathione-disulfide reductase; GPX4: glutathione peroxidase 4; GSS: glutathione synthetase; Gly: glycine; HSPB1: heat shock protein beta-1; HO-1: heme oxygenase-1; IREB2: iron-responsive element binding protein 2; Keap1: Kelch-like ECH-associated protein 1; LOX: lipoxygenase; LPCAT3: lysophosphatidylcholine acyltransferase 3; MVA: mevalonate; NADPH: nicotinamide adenine dinucleotide phosphate; Nrf2: nuclear factor erythroid 2-related factor 2; NCOA4: nuclear receptor coactivator 4; GSSG: oxidized glutathione; PL: phospholipid; ROS: reactive oxygen species; STEAP3: six transmembrane epithelial antigen of the prostate 3; SLC7A11: solute carrier family 7 member 11; SAT1: spermidine/spermine N1-acetyltransferase 1; TF: transferrin; TFR1: transferrin receptor 1; ZIP8/14: zinc-iron regulatory protein family 8/14.
Paper: Molecular Mechanisms of Ferroptosis and Its Role in Pulmonary Disease. Ningning Tao, et al. Oxid Med Cell Longev. 2020;2020:9547127. PMC7338975, Figure 1
Pathway figure: Molecular Mechanisms of Ferroptosis and Its Role in Pulmonary Disease
